Pathway figure: Kynurenine pathway metabolites in cerebrospinal fluid and blood as potential biomarkers in Huntington's disease
Paper: Kynurenine pathway metabolites in cerebrospinal fluid and blood as potential biomarkers in Huntington's disease. Filipe B. Rodrigues, et al. J Neurochem. 2021 Jul;158(2):539-553. PMC8375100, F1
Possible Homo sapiens genes, matched automatically to the figure's text: IDO1, IDO2, KMO

Caption: Overview of the kynurenine pathway. Adapted with authors' and editors' permission (Maddison & Giorgini, ). The designations ‘neurotoxic’ and ‘neuroprotective’ are assigned on the basis of the balance of evidence and are acknowledged to be simplifications of complex properties
